SynGO synapse annotation of FLOT1
GO-CAM causal activity model. Organism: Homo sapiens.
Rationale: Flot1 is required for PKC-triggered internalization and Amphiphysin-induced reverse transport of DA in primary DA neurons. It is essential for membrane microdomain localization of dopamine transporter. 20/2/2017 Pim -primary paper: Flot1 is required for PKC-triggered internalization and Amphiphysin-induced reverse transport of DA in primary DA neuron. This role at the level of the synapse is not shown. -SynGO ID #201: Flot1 is localized in synapses of hippocamal neurons. Pre or postsynaptic localization cannot be distinguished based on the presented data. -Inference: Flot1 regulates "NT reuptake" in the synapse. 8/8/2017 Pim - On second thought I have agreed for the term 'neurotransmitter reuptake (GO:0098810). Flot1 is shown to mediate PKC-triggered internalization and Amphiphysin-induced reverse transport of DA in primary DA neurons. According to SynGO guidelines this does not have to happen AT the synapse; BPs are included when relevant for synaptic function. Without evidence shown this is implied by the authors "Plasmalemmal neurotransmitter transporters (NTTs) regulate the level of neurotransmitters, such as dopamine (DA) and glutamate, after their release at brain synapses". Another point of doubt is the 're-' part of the term 'reuptake'. No experiments are shown in a synaptic context and secretion from synapses and consecutive re-uptake are not shown in the paper. I have allowed this under an IC evidence type: the justification here is that whatever Dopamine is around cells that this has to be secreted by a synapse at some time.. Experimental description: HeLa and HEK293 cells. Flotillin-1 constructs. hFlot1 was purchased from Origene. Midbrain DA neurons were cultured from mice expressing RFP driven by the tyrosine hydroxylase promoter.

Annotated activities:
1. activity of FLOT1 [PMID 21399631]
   part of: regulation of neurotransmitter uptake (occurs in dopaminergic synapse (part of ventral tegmental area)) [PMID 21399631]

Gene products: FLOT1